oryzalin
Oryctolagus cuniculus, Comparative Toxicogenomics Database, MeSH C012465

Effects on cell and tissue processes:
- oryzalin results in decreased respiratory electron transport chain, in Kidney Tubules, Proximal, Cells, Cultured, Mitochondria (PMID 25926417)
